Subunit: TPST1
Organism: Homo sapiens

Complexes listed under this subunit:
- TPST1 x2 [PDB; PDB:5wri]
- TPST1 x4, GAST x4 [PDB; PDB:5wrj]